Relations of Homo sapiens MYH4 in Comparative Toxicogenomics Database, through Pathway Commons
This database curates links between chemicals and genes. Its gene-to-gene pairs are inferred by rule, often only because both genes are linked to the same chemical, so the cited papers may not show a direct effect.

MYH4 is affected by CGP 52608 [PMID 28238834]; N-Nitrosopyrrolidine [PMID 32234424]; bisphenol A [PMID 37567409]; ethanol [PMID 31059573].
MYH4 is in a complex with RORA.